mmu-miR-218-5p
Mus musculus, miRTarBase

Content: experimentally tested microRNA to target interactions; genes are those of the organism named

Repressed targets with strong evidence (2):
- Onecut2 (one cut domain, family member 2): Luciferase reporter assay, qRT-PCR (site UCACUGGUGACUUGAAAGCACAA, GAAUGGUAAUUACUGAGCACAAG); PMID 19913497
- Rigi (RNA sensor RIG-I): Luciferase reporter assay, Western blotting, qRT-PCR, Flow cytometry; PMID 31912548

Weak evidence from HITS-CLIP, PMID 23142080 (6):
Rprd1b, Tbc1d8b, Atxn3, Prdm1, Sh2d1a, Nectin1

Weak evidence from HITS-CLIP, PMID 23597149 (4):
- Nab1 (Ngfi-A binding protein 1)
- Sim1 (single-minded family bHLH transcription factor 1)
- Slc8a1 (solute carrier family 8 (sodium/calcium exchanger), member 1)
- Zfp449 (zinc finger protein 449)

Weak evidence from HITS-CLIP, PMID 25083871 (7):
Bsn, Trappc13, Eno2, Lin28b, Zfp84, Fbxl14, B4galt6
